Curated chemical-gene interactions, Comparative Toxicogenomics Database
Organism: Mus musculus

The compound results in increased expression of protein:
- Bckdhb, Ces1d, Dbt, Ech1, Fbp1, Haao, Hacl1, Hibadh, Khk, Mdh1, Park7, Pcca, Pdhb, Rplp0, Tkfc (PMID 22144121)
- Apcs, Fgb, Fgg, Fkrp, Hp, Mrs2 (PMID 23618972)
- Atp5f1b, Hspd1, Krt10, Krt16, Krt17 (PMID 19771553)
- Alpl, Casp3, Got1, Gpt (PMID 38523572)

The compound results in decreased expression of protein:
- Aldh1l2, Cct5, Ddah1, Krt18, Phb1, Rgn, Suclg2, Uqcrc1, Vcp (PMID 22144121)
- Ahsg, Apoa1, Ces1c, Gc, Kng1, Serpina1c, Serpinc1 (PMID 23618972)

The compound results in increased expression of mRNA:
- Bcl2, Casp3, Casp9, Mlh1, Ogg1 (PMID 38523572)
- Il1b, Il6, Tgfb1, Tnf (PMID 23618972)

The compound results in decreased expression of mRNA:
- Mutyh, Rad51 (PMID 38523572)

The compound affects the expression of mRNA:
- Bax (PMID 38523572)

The compound affects the methylation of promoter:
- Mutyh (PMID 38523572)

The compound results in increased methylation of promoter:
- Rad51 (PMID 38523572)

Interactions in context:
- [Potassium Dichromate co-treated with the compound] inhibits the reaction [Benzo(a)pyrene results in increased expression of ACIN1 mRNA] (PMID 14625279)
- [Potassium Dichromate co-treated with the compound] inhibits the reaction [Benzo(a)pyrene results in increased expression of AJUBA mRNA] (PMID 14625279)
- [Potassium Dichromate co-treated with the compound] inhibits the reaction [Benzo(a)pyrene results in increased expression of ALDH3A1 mRNA] (PMID 14625279)
- [Potassium Dichromate co-treated with the compound] inhibits the reaction [Benzo(a)pyrene results in increased expression of ALG2 mRNA] (PMID 14625279)
- [the compound results in increased abundance of chromium hexavalent ion] which affects the expression of BAX mRNA (PMID 40016168)
- [the compound results in increased abundance of chromium hexavalent ion] which results in increased expression of BCL2 mRNA (PMID 40016168)
- [Potassium Dichromate co-treated with the compound] inhibits the reaction [Benzo(a)pyrene results in increased expression of C1QTNF2 mRNA] (PMID 14625279)
- [Potassium Dichromate co-treated with the compound] inhibits the reaction [Benzo(a)pyrene results in increased expression of CAML mRNA] (PMID 14625279)
- [the compound results in increased abundance of chromium hexavalent ion] which results in increased expression of CASP3 mRNA (PMID 40016168)
- [the compound results in increased abundance of chromium hexavalent ion] which results in increased expression of CASP3 protein (PMID 40016168)
- [the compound results in increased abundance of chromium hexavalent ion] which results in increased expression of CASP9 mRNA (PMID 40016168)
- [the compound results in increased abundance of chromium hexavalent ion] which results in increased activity of CAT protein (PMID 40016168)
- [Potassium Dichromate co-treated with the compound] inhibits the reaction [Benzo(a)pyrene results in increased expression of CLP1 mRNA] (PMID 14625279)
- [Potassium Dichromate co-treated with the compound] inhibits the reaction [Benzo(a)pyrene results in increased expression of CYP1A1 mRNA] (PMID 14625279)
- [the compound results in increased abundance of chromium hexavalent ion] which results in increased expression of DNMT1 mRNA (PMID 40016168)
- [Potassium Dichromate co-treated with the compound] inhibits the reaction [Benzo(a)pyrene results in increased expression of DOK5 mRNA] (PMID 14625279)
- [Potassium Dichromate co-treated with the compound] inhibits the reaction [Benzo(a)pyrene results in increased expression of EIF1B mRNA] (PMID 14625279)
- [Potassium Dichromate co-treated with the compound] inhibits the reaction [Benzo(a)pyrene results in increased expression of ELF3 mRNA] (PMID 14625279)
- [Potassium Dichromate co-treated with the compound] inhibits the reaction [Benzo(a)pyrene results in increased expression of ENTPD5 mRNA] (PMID 14625279)
- [Potassium Dichromate co-treated with the compound] inhibits the reaction [Benzo(a)pyrene results in increased expression of ERCC5 mRNA] (PMID 14625279)
- [Potassium Dichromate co-treated with the compound] inhibits the reaction [Benzo(a)pyrene results in increased expression of ESD mRNA] (PMID 14625279)
- [the compound results in increased abundance of chromium hexavalent ion] which results in decreased expression of EZH2 mRNA (PMID 40016168)
- [Potassium Dichromate co-treated with the compound] inhibits the reaction [Benzo(a)pyrene results in increased expression of G6PDX mRNA] (PMID 14625279)
- [Potassium Dichromate co-treated with the compound] inhibits the reaction [Benzo(a)pyrene results in increased expression of GCLC mRNA] (PMID 14625279)
- [Potassium Dichromate co-treated with the compound] inhibits the reaction [Benzo(a)pyrene results in increased expression of GSTA mRNA] (PMID 14625279)
- [Potassium Dichromate co-treated with the compound] inhibits the reaction [Benzo(a)pyrene results in increased expression of GSTA4 mRNA] (PMID 14625279)
- [Potassium Dichromate co-treated with the compound] inhibits the reaction [Benzo(a)pyrene results in increased expression of GSTP1 mRNA] (PMID 14625279)
- the compound promotes the reaction [IL6 protein results in increased metabolism of HP protein] (PMID 23618972)
- [Potassium Dichromate co-treated with the compound] inhibits the reaction [Benzo(a)pyrene results in increased expression of HSPA4L mRNA] (PMID 14625279)
- the compound inhibits the reaction [[INS1 protein co-treated with Dexamethasone co-treated with 1-Methyl-3-isobutylxanthine] results in increased expression of PPARG protein] (PMID 24576443)
- [the compound results in increased abundance of chromium hexavalent ion] which results in increased expression of KDM1A mRNA (PMID 40016168)
- [the compound results in increased abundance of chromium hexavalent ion] which affects the expression of MLH1 mRNA (PMID 40016168)
- [the compound results in increased abundance of chromium hexavalent ion] which results in increased methylation of MLH1 promoter (PMID 40016168)
- [the compound results in increased abundance of chromium hexavalent ion] which affects the expression of MUTYH mRNA (PMID 40016168)
- [the compound results in increased abundance of chromium hexavalent ion] which results in increased methylation of MUTYH promoter (PMID 40016168)
- [Potassium Dichromate co-treated with the compound] inhibits the reaction [Benzo(a)pyrene results in increased expression of NQO1 mRNA] (PMID 14625279)
- [Potassium Dichromate co-treated with the compound] inhibits the reaction [Benzo(a)pyrene results in increased expression of NUMBL mRNA] (PMID 14625279)
- [the compound results in increased abundance of chromium hexavalent ion] which results in increased expression of OGG1 mRNA (PMID 40016168)
- [Potassium Dichromate co-treated with the compound] inhibits the reaction [Benzo(a)pyrene results in increased expression of PGD mRNA] (PMID 14625279)
- [Potassium Dichromate co-treated with the compound] inhibits the reaction [Benzo(a)pyrene results in increased expression of PPIF mRNA] (PMID 14625279)
- [Potassium Dichromate co-treated with the compound] inhibits the reaction [Benzo(a)pyrene results in increased expression of PRR13 mRNA] (PMID 14625279)
- [the compound results in increased abundance of chromium hexavalent ion] which affects the expression of RAD51 mRNA (PMID 40016168)
- [the compound results in increased abundance of chromium hexavalent ion] which results in increased methylation of RAD51 promoter (PMID 40016168)
- [Potassium Dichromate co-treated with the compound] inhibits the reaction [Benzo(a)pyrene results in increased expression of SELENBP1 mRNA] (PMID 14625279)
- [the compound results in increased abundance of chromium hexavalent ion] which affects the expression of SIRT1 mRNA (PMID 40016168)
- [Potassium Dichromate co-treated with the compound] inhibits the reaction [Benzo(a)pyrene results in increased expression of SLC1A4 mRNA] (PMID 14625279)
- [Potassium Dichromate co-treated with the compound] inhibits the reaction [Benzo(a)pyrene results in increased expression of SOD3 mRNA] (PMID 14625279)
- [Potassium Dichromate co-treated with the compound] inhibits the reaction [Benzo(a)pyrene results in increased expression of SPRR1B mRNA] (PMID 14625279)
- [Potassium Dichromate co-treated with the compound] inhibits the reaction [Benzo(a)pyrene results in increased expression of STX5A mRNA] (PMID 14625279)
- [Potassium Dichromate co-treated with the compound] inhibits the reaction [Benzo(a)pyrene results in increased expression of TAF6 mRNA] (PMID 14625279)
- [Potassium Dichromate co-treated with the compound] inhibits the reaction [Benzo(a)pyrene results in increased expression of TM2D2 mRNA] (PMID 14625279)
- [Potassium Dichromate co-treated with the compound] inhibits the reaction [Benzo(a)pyrene results in increased expression of TNFAIP2 mRNA] (PMID 14625279)
- [Potassium Dichromate co-treated with the compound] inhibits the reaction [Benzo(a)pyrene results in increased expression of TOR1B mRNA] (PMID 14625279)
- [Potassium Dichromate co-treated with the compound] inhibits the reaction [Benzo(a)pyrene results in increased expression of UBL7 mRNA] (PMID 14625279)
- [Potassium Dichromate co-treated with the compound] inhibits the reaction [Benzo(a)pyrene results in increased expression of YPEL3 mRNA] (PMID 14625279)
- [Potassium Dichromate co-treated with the compound] inhibits the reaction [Benzo(a)pyrene results in increased expression of ZFP558 mRNA] (PMID 14625279)
- [Potassium Dichromate co-treated with the compound] inhibits the reaction [Benzo(a)pyrene results in increased expression of ZMAT3 mRNA] (PMID 14625279)
- [Potassium Dichromate co-treated with the compound] inhibits the reaction [Benzo(a)pyrene results in increased expression of ZWINT mRNA] (PMID 14625279)

Effects on cell and tissue processes:
- [the compound results in increased abundance of chromium hexavalent ion] which results in increased apoptotic chromosome condensation, in Brain, Neurons (PMID 40016168)
- [the compound results in increased abundance of chromium hexavalent ion] which results in increased catalase activity, in Brain (PMID 40016168)
- [the compound results in increased abundance of chromium hexavalent ion] which results in increased catalase activity, in Kidney (PMID 40016168)
- [[the compound results in increased abundance of chromium hexavalent ion] which results in increased catalase activity] which results in increased activity of CAT protein, in Brain (PMID 40016168)
- [[the compound results in increased abundance of chromium hexavalent ion] which results in increased catalase activity] which results in increased activity of CAT protein, in Kidney (PMID 40016168)
- the compound inhibits the reaction [[INS1 protein co-treated with Dexamethasone co-treated with 1-Methyl-3-isobutylxanthine] results in increased cell population proliferation], in 3T3 Cells (PMID 24576443)
- the compound inhibits the reaction [[INS1 protein co-treated with Dexamethasone co-treated with 1-Methyl-3-isobutylxanthine] results in increased cell population proliferation], in Fibroblasts, Cells, Cultured (PMID 24576443)
- the compound results in decreased cell population proliferation, in 3T3 Cells (PMID 24576443)
- [the compound results in increased abundance of chromium hexavalent ion] which affects DNA catabolic process, endonucleolytic, in Kidney (PMID 40016168)
- [the compound results in increased abundance of chromium hexavalent ion] which results in increased DNA catabolic process, endonucleolytic, in Brain (PMID 40016168)
- the compound inhibits the reaction [[INS1 protein co-treated with Dexamethasone co-treated with 1-Methyl-3-isobutylxanthine] results in increased fat cell differentiation], in 3T3 Cells (PMID 24576443)
- the compound inhibits the reaction [[INS1 protein co-treated with Dexamethasone co-treated with 1-Methyl-3-isobutylxanthine] results in increased fat cell differentiation], in Fibroblasts, Cells, Cultured (PMID 24576443)
- [the compound results in increased abundance of chromium hexavalent ion] which affects glutathione metabolic process, in Brain (PMID 40016168)
- [the compound results in increased abundance of chromium hexavalent ion] which affects glutathione metabolic process, in Kidney (PMID 40016168)
- [[the compound results in increased abundance of chromium hexavalent ion] which affects glutathione metabolic process] which results in increased abundance of Glutathione, in Brain (PMID 40016168)
- [[the compound results in increased abundance of chromium hexavalent ion] which affects glutathione metabolic process] which results in increased abundance of Glutathione, in Kidney (PMID 40016168)
- [the compound results in increased abundance of chromium hexavalent ion] which results in increased leukocyte migration involved in inflammatory response, in Brain (PMID 40016168)
- the compound inhibits the reaction [[INS1 protein co-treated with Dexamethasone co-treated with 1-Methyl-3-isobutylxanthine] results in increased lipid biosynthetic process], in 3T3 Cells (PMID 24576443)
- [the compound results in increased abundance of chromium hexavalent ion] which results in increased lipid oxidation, in Brain (PMID 40016168)
- [the compound results in increased abundance of chromium hexavalent ion] which results in increased lipid oxidation, in Kidney (PMID 40016168)
- [[the compound results in increased abundance of chromium hexavalent ion] which results in increased lipid oxidation] which results in increased abundance of Malondialdehyde, in Brain (PMID 40016168)
- [[the compound results in increased abundance of chromium hexavalent ion] which results in increased lipid oxidation] which results in increased abundance of Malondialdehyde, in Kidney (PMID 40016168)
- [the compound results in increased abundance of chromium hexavalent ion] which results in increased necrotic cell death, in Kidney Tubules (PMID 40016168)
- [the compound results in increased abundance of chromium hexavalent ion] which results in increased neuron death, in Brain, Neurons (PMID 40016168)
- the compound results in increased positive regulation of catalase activity, in Liver (PMID 38523572)
- the compound results in increased positive regulation of glutathione biosynthetic process, in Liver (PMID 38523572)
- the compound results in increased positive regulation of inflammatory response, in Liver (PMID 38523572)
- the compound results in increased positive regulation of lipid catabolic process, in Liver (PMID 38523572)
- the compound inhibits the reaction [[INS1 protein co-treated with Dexamethasone co-treated with 1-Methyl-3-isobutylxanthine] results in increased triglyceride biosynthetic process], in 3T3 Cells (PMID 24576443)

Compound: potassium chromate(VI) (MeSH C027373)
